yfnA
Bacillus subtilis 168, DBTBS 4.1

Genes
Genes Synonyms Direction Genome position Function COG ID
yfnA
- 805456..806841 COG0531E

Operon evidence: Northern blotting
Reference: BSORF

Promoters

No Data

Terminator

Terminator sequence Absolute position Position from stop codon Free energy [kcal/mol] Downstream of
TTTCAGCCGGCGGTGCCTCACCCGCCGGCTTTTTCCTTTTTTTA
     >>>>>>>>>>   <<<<<<<<<<<
805422..805445
11..34
-19.0
yfnA
